1-deoxy-D-xylulose 5-phosphate biosynthesis in Salmonella enteritidis PT4 (strain P125109)

Class: Metabolic intermediate biosynthesis

Sub-pathway: 1-deoxy-D-xylulose 5-phosphate from D-glyceraldehyde 3-phosphate and pyruvate
Step 1 of 1: 1-deoxy-D-xylulose-5-phosphate synthase, gene dxs (SEN0404), UniProt B5QTH0, EC 2.2.1.7
  D-glyceraldehyde 3-phosphate + pyruvate + H(+) = 1-deoxy-D-xylulose 5-phosphate + CO2 [RHEA:12605]
  Cofactors: Mg(2+), thiamine diphosphate
  Function: Catalyzes the acyloin condensation reaction between C atoms 2 and 3 of pyruvate and glyceraldehyde 3-phosphate to yield 1-deoxy-D-xylulose-5-phosphate (DXP).
  Evidence for the pathway: by sequence model
